Category: Radial glia neural stem cells
Organism: Homo sapiens
Source: UniProt tissue, tissue

Members (3):
NOTCH2NLA, NOTCH2NLB, NOTCH2NLC